3 reactions in ModelSEED biochemistry, ordered through shared intermediates.

1. rxn01053 | (S)-lactaldehyde:NAD+ oxidoreductase | H2O + NAD + L-Lactaldehyde => NADH + 2 H+ + L-Lactate | EC 1.2.1.-, 1.2.1.21, 1.2.1.22; dG'0 -10.5 +/- 0.6 kcal/mol (eQuilibrator)
2. rxn20011 | lactate oxidation | L-Lactate + Acceptor <=> Pyruvate + Donor-H2
3. rxn47983 | lactate oxidation | L-Lactate + ETR-Quinones <=> Pyruvate + ETR-Quinols

These steps belong to the MetaCyc pathway L-lactaldehyde degradation (aerobic).
Classes: Lactaldehyde Degradation; Methylglyoxal Detoxification; Aldehyde Degradation; Detoxification; Degradation/Utilization/Assimilation
Contained in: methylglyoxal degradation IV; superpathway of fucose and rhamnose degradation; superpathway of methylglyoxal degradation